Organism: Homo sapiens
Source: UniProt tissue, tissue

Members (5):
1. B4GALT7, DENND4A, GPRC5B, GPRC5D, NINJ2

Category: Medium